Organism: Desulfatibacillum aliphaticivorans

Sub-pathway: 4-methyl-5-(2-phosphoethyl)-thiazole from 5-(2-hydroxyethyl)-4-methylthiazole
Step 1 of 1: Hydroxyethylthiazole kinase, gene thiM (Dalk_0685), UniProt B8FJW2, EC 2.7.1.50
  5-(2-hydroxyethyl)-4-methylthiazole + ATP = 4-methyl-5-(2-phosphooxyethyl)-thiazole + ADP + H(+) [RHEA:24212]
  Cofactors: Mg(2+)
  Function: Catalyzes the phosphorylation of the hydroxyl group of 4-methyl-5-beta-hydroxyethylthiazole (THZ).
  Evidence for the pathway: by sequence model

Pathway: thiamine diphosphate biosynthesis (cofactor biosynthesis) in Desulfatibacillum aliphaticivorans.
